2 reactions in ModelSEED biochemistry, ordered through shared intermediates.

1. rxn16546 | (S)-squalene-2,3-epoxide hydro-lyase (arabidiol forming) | H2O + Squalene 2,3-oxide => Arabidiol | EC 4.2.1.124
2. rxn45130 | unnamed reaction | O2 + Reduced flavin + Arabidiol <=> 2 H2O + H+ + Flavin + (3E)-4,8-dimethyl-1,3,7-nonatriene + 14-apo-arabidiol

These steps belong to the MetaCyc pathway (3E)-4,8-dimethylnona-1,3,7-triene biosynthesis II.
Classes: (3E)-4,8-dimethylnona-1,3,7-triene biosynthesis; Sesquiterpenoid Biosynthesis; Terpenoid Biosynthesis; Secondary Metabolite Biosynthesis